A drug group

## Class
  Antibacterial
  DG01787  Sulfonamide antibacterial
  DG01784  Short-acting sulfonamide

Name of this drug group: Succinylsulfathiazole
KEGG drug group DG00088

## Members
  D07060  Succinylsulfathiazole (INN)
  D02447  Succinylsulfathiazole

## Comment
  ATC code: A07AB04
